iEcE24377_1341: Glyoxylate Metabolism
Organism: Escherichia coli O139:H28 str. E24377A
4 reactions and 4 genes.

1. Glyoxalate carboligase (GLXCL), EC 4.1.1.47
   2 Glyoxylate + H+ -> 2-Hydroxy-3-oxopropanoate + CO2  (cytosol)
   Genes: gcl [EcE24377A_0544]

2. Glycerate kinase (GLYCK), EC 2.7.1.31
   ATP + (R)-Glycerate -> 3-Phospho-D-glycerate + ADP + H+  (cytosol)
   Genes: EcE24377A_0551

3. Glycolate dehydrogenase (NAD) (GLYCLTDx), EC 1.1.1.79, 1.1.1.26, 1.1.1.29
   Glyoxylate + H+ + Nicotinamide adenine dinucleotide - reduced -> Glycolate + Nicotinamide adenine dinucleotide  (cytosol)
   Genes: tkrA [EcE24377A_4049] or ghrA

4. Glycolate dehydrogenase (NADP) (GLYCLTDy), EC 1.1.1.79
   Glyoxylate + H+ + Nicotinamide adenine dinucleotide phosphate - reduced -> Glycolate + Nicotinamide adenine dinucleotide phosphate  (cytosol)
   Genes: ghrA or tkrA [EcE24377A_4049]

Genes: gcl, EcE24377A_0551, tkrA, ghrA